# COL4A6
Organism: Homo sapiens
Protein name: Collagen alpha-6(IV) chain

Ligands in cell-cell communication lists:
VWF (von Willebrand factor): listed by Cellinker (via LIANA)